# ykkC-yxkD regulon

Organism: Clostridium cellulolyticum H10
Source: RegPrecise 3
Regulator type: RNA regulatory element
Size: 1 genes in 1 operons
Method: comparative genomics reconstruction; positions are relative to the first gene's start codon

Regulated operons:
Operon ykkD
  Element: ATATAGTTTTATAGG... at -161 (score 81.5)
  ykkD (Ccel_2446): Quaternary ammonium compound-resistance protein sugE

Biological process: Multidrug resistance
Regulator family: RF00442
Regulog: ykkC-yxkD - Clostridiaceae
